UDP-2,3-diacylglucosamine diphosphatase
Rhea reaction RHEA:25213

Enzyme classification: EC 3.6.1.54, UDP-2,3-diacylglucosamine diphosphatase
Equation: UDP-2-N,3-O-bis[(3R)-3-hydroxytetradecanoyl]-alpha-D-glucosamine + H2O = 2-N,3-O-bis[(3R)-3-hydroxytetradecanoyl]-alpha-D-glucosaminyl 1-phosphate + UMP + 2 H(+)
Participants:
- UDP-2-N,3-O-bis[(3R)-3-hydroxytetradecanoyl]-alpha-D-glucosamine [UDP-2,3-bis[(3R)-3-hydroxytetradecanoyl]-α-D-glucosamine(2−)]: CHEBI:78847; formula C43H75N3O20P2, charge -2; SMILES CCCCCCCCCCC[C@@H](O)CC(=O)N[C@H]1[C@@H](OP(=O)([O-])OP(=O)([O-])OC[C@H]2O[C@@H](n3ccc(=O)[nH]c3=O)[C@H](O)[C@@H]2O)O[C@H](CO)[C@@H](O)[C@@H]1OC(=O)C[C@H](O)CCCCCCCCCCC
- H2O [water]: CHEBI:15377; formula H2O, charge 0; SMILES O
- 2-N,3-O-bis[(3R)-3-hydroxytetradecanoyl]-alpha-D-glucosaminyl 1-phosphate [lipid X(2−)]: CHEBI:57957; formula C34H64NO12P, charge -2; SMILES CCCCCCCCCCC[C@@H](O)CC(=O)N[C@H]1[C@@H](OP(=O)([O-])[O-])O[C@H](CO)[C@@H](O)[C@@H]1OC(=O)C[C@H](O)CCCCCCCCCCC
- UMP [uridine 5'-monophosphate(2−)]: CHEBI:57865; formula C9H11N2O9P, charge -2; SMILES O=c1ccn([C@@H]2O[C@H](COP(=O)([O-])[O-])[C@@H](O)[C@H]2O)c(=O)[nH]1
- 2 x H(+) [hydron]: CHEBI:15378; formula H, charge 1; SMILES [H+]
Reaction SMILES (left to right): CCCCCCCCCCC[C@@H](O)CC(=O)N[C@H]1[C@@H](OP(=O)([O-])OP(=O)([O-])OC[C@H]2O[C@@H](N3C=CC(=O)NC3=O)[C@H](O)[C@@H]2O)O[C@H](CO)[C@@H](O)[C@@H]1OC(=O)C[C@H](O)CCCCCCCCCCC.[H]O[H]>>CCCCCCCCCCC[C@@H](O)CC(=O)N[C@H]1[C@@H](OP(=O)([O-])[O-])O[C@H](CO)[C@@H](O)[C@@H]1OC(=O)C[C@H](O)CCCCCCCCCCC.O=C1C=CN([C@@H]2O[C@H](COP(=O)([O-])[O-])[C@@H](O)[C@H]2O)C(=O)N1.[H+].[H+]
Status: approved, chemically balanced.
Gene Ontology function: GO:0008758 UDP-2,3-diacylglucosamine hydrolase activity
Cross-references: EcoCyc LIPIDXSYNTHESIS-RXN; MetaCyc LIPIDXSYNTHESIS-RXN; KEGG R04549
Specific form of: a UDP-2-N,3-O-bis[(3R)-3-hydroxyacyl]-alpha-D-glucosamine + H2O = a lipid X + UMP + 2 H(+) (RHEA:67824)

Enzymes curated in Swiss-Prot (163 proteins, 163 organisms):
- Caulobacter vibrioides (strain ATCC 19089 / CIP 103742 / CB 15) (Caulobacter crescentus): lpxI, UDP-2,3-diacylglucosamine pyrophosphatase LpxI (Q9A716; experimental; PMID:20608695)
- Escherichia coli (strain K12): lpxH, UDP-2,3-diacylglucosamine hydrolase (P43341; experimental; PMID:12000770, PMID:12000771)
- Haemophilus influenzae (strain ATCC 51907 / DSM 11121 / KW20 / Rd): lpxH, UDP-2,3-diacylglucosamine hydrolase (P44046; experimental; PMID:23897835)
- Pseudomonas aeruginosa (strain ATCC 15692 / DSM 22644 / CIP 104116 / JCM 14847 / LMG 12228 / 1C / PRS 101 / PAO1): lpxH, UDP-2,3-diacylglucosamine hydrolase (Q9I2V0; experimental; PMID:12000771)
- Actinobacillus succinogenes (strain ATCC 55618 / DSM 22257 / CCUG 43843 / 130Z): lpxH, UDP-2,3-diacylglucosamine hydrolase (A6VR19; by sequence model)
- Aeromonas hydrophila subsp. hydrophila (strain ATCC 7966 / DSM 30187 / BCRC 13018 / CCUG 14551 / JCM 1027 / KCTC 2358 / NCIMB 9240 / NCTC 8049): lpxH, UDP-2,3-diacylglucosamine hydrolase (A0KLW6; by sequence model)
- Aeromonas salmonicida (strain A449): lpxH, UDP-2,3-diacylglucosamine hydrolase (A4SLC4; by sequence model)
- Aliivibrio fischeri (strain ATCC 700601 / ES114) (Vibrio fischeri): lpxH, UDP-2,3-diacylglucosamine hydrolase (Q5E4E9; by sequence model)
- Aliivibrio fischeri (strain MJ11) (Vibrio fischeri): lpxH, UDP-2,3-diacylglucosamine hydrolase (B5FF31; by sequence model)
- Aliivibrio salmonicida (strain LFI1238) (Vibrio salmonicida (strain LFI1238)): lpxH, UDP-2,3-diacylglucosamine hydrolase (B6EH41; by sequence model)
- Aromatoleum aromaticum (strain DSM 19018 / LMG 30748 / EbN1) (Azoarcus sp. (strain EbN1)): lpxH, UDP-2,3-diacylglucosamine hydrolase (Q5P1I2; by sequence model)
- Azotobacter vinelandii (strain DJ / ATCC BAA-1303): lpxH, UDP-2,3-diacylglucosamine hydrolase (C1DHE3; by sequence model)
- Blochmanniella floridana: lpxH, UDP-2,3-diacylglucosamine hydrolase (Q7VRB5; by sequence model)
- Blochmanniella pennsylvanica (strain BPEN): lpxH, UDP-2,3-diacylglucosamine hydrolase (Q493A2; by sequence model)
- Bordetella bronchiseptica (strain ATCC BAA-588 / NCTC 13252 / RB50) (Alcaligenes bronchisepticus): lpxH, UDP-2,3-diacylglucosamine hydrolase (Q7WLL3; by sequence model)
- Bordetella parapertussis (strain 12822 / ATCC BAA-587 / NCTC 13253): lpxH, UDP-2,3-diacylglucosamine hydrolase (Q7W865; by sequence model)
- Bordetella pertussis (strain Tohama I / ATCC BAA-589 / NCTC 13251): lpxH, UDP-2,3-diacylglucosamine hydrolase (Q7VX99; by sequence model)
- Cellvibrio japonicus (strain Ueda107) (Pseudomonas fluorescens subsp. cellulosa): lpxH, UDP-2,3-diacylglucosamine hydrolase (B3PHJ5; by sequence model)
- Chromobacterium violaceum (strain ATCC 12472 / DSM 30191 / JCM 1249 / CCUG 213 / NBRC 12614 / NCIMB 9131 / NCTC 9757 / MK): lpxH, UDP-2,3-diacylglucosamine hydrolase (Q7NT75; by sequence model)
- Chromohalobacter israelensis (strain ATCC BAA-138 / DSM 3043 / CIP 106854 / NCIMB 13768 / 1H11) (Chromohalobacter salexigens): lpxH, UDP-2,3-diacylglucosamine hydrolase (Q1QVV3; by sequence model)
- Coxiella burnetii (strain CbuG_Q212) (Coxiella burnetii (strain Q212)): lpxH, UDP-2,3-diacylglucosamine hydrolase (B6IZ08; by sequence model)
- Coxiella burnetii (strain Dugway 5J108-111): lpxH, UDP-2,3-diacylglucosamine hydrolase (A9KBJ4; by sequence model)
- Coxiella burnetii (strain RSA 331 / Henzerling II): lpxH, UDP-2,3-diacylglucosamine hydrolase (A9N926; by sequence model)
- Coxiella burnetii (strain RSA 493 / Nine Mile phase I): lpxH, UDP-2,3-diacylglucosamine hydrolase (Q83BL5; by sequence model)
- Cronobacter sakazakii (strain ATCC BAA-894) (Enterobacter sakazakii): lpxH, UDP-2,3-diacylglucosamine hydrolase (A7MJY7; by sequence model)
- Ectopseudomonas mendocina (strain ymp) (Pseudomonas mendocina): lpxH, UDP-2,3-diacylglucosamine hydrolase (A4XVG4; by sequence model)
- Edwardsiella ictaluri (strain 93-146): lpxH, UDP-2,3-diacylglucosamine hydrolase (C5B8V8; by sequence model)
- Enterobacter sp. (strain 638): lpxH, UDP-2,3-diacylglucosamine hydrolase (A4W7I2; by sequence model)
- Escherichia coli (strain 55989 / EAEC): lpxH, UDP-2,3-diacylglucosamine hydrolase (B7L7F1; by sequence model)
- Escherichia coli (strain ATCC 8739 / DSM 1576 / NBRC 3972 / NCIMB 8545 / WDCM 00012 / Crooks): lpxH, UDP-2,3-diacylglucosamine hydrolase (B1IZ77; by sequence model)
- Escherichia coli (strain K12 / DH10B): lpxH, UDP-2,3-diacylglucosamine hydrolase (B1XGC2; by sequence model)
- Escherichia coli (strain K12 / MC4100 / BW2952): lpxH, UDP-2,3-diacylglucosamine hydrolase (C4ZUX2; by sequence model)
- Escherichia coli (strain SE11): lpxH, UDP-2,3-diacylglucosamine hydrolase (B6I0G9; by sequence model)
- Escherichia coli (strain SMS-3-5 / SECEC): lpxH, UDP-2,3-diacylglucosamine hydrolase (B1LKE3; by sequence model)
- Escherichia coli (strain UTI89 / UPEC): lpxH, UDP-2,3-diacylglucosamine hydrolase (Q1RF10; by sequence model)
- Escherichia coli O127:H6 (strain E2348/69 / EPEC): lpxH, UDP-2,3-diacylglucosamine hydrolase (B7UKK1; by sequence model)
- Escherichia coli O139:H28 (strain E24377A / ETEC): lpxH, UDP-2,3-diacylglucosamine hydrolase (A7ZIT3; by sequence model)
- Escherichia coli O157:H7: lpxH, UDP-2,3-diacylglucosamine hydrolase (Q8XCU1; by sequence model)
- Escherichia coli O157:H7 (strain EC4115 / EHEC): lpxH, UDP-2,3-diacylglucosamine hydrolase (B5YPN9; by sequence model)
- Escherichia coli O17:K52:H18 (strain UMN026 / ExPEC): lpxH, UDP-2,3-diacylglucosamine hydrolase (B7N978; by sequence model)
- Escherichia coli O1:K1 / APEC: lpxH, UDP-2,3-diacylglucosamine hydrolase (A1A8J0; by sequence model)
- Escherichia coli O45:K1 (strain S88 / ExPEC): lpxH, UDP-2,3-diacylglucosamine hydrolase (B7ME47; by sequence model)
- Escherichia coli O6:H1 (strain CFT073 / ATCC 700928 / UPEC): lpxH, UDP-2,3-diacylglucosamine hydrolase (Q8FK47; by sequence model)
- Escherichia coli O6:K15:H31 (strain 536 / UPEC): lpxH, UDP-2,3-diacylglucosamine hydrolase (Q0TKB7; by sequence model)
- Escherichia coli O7:K1 (strain IAI39 / ExPEC): lpxH, UDP-2,3-diacylglucosamine hydrolase (B7NL16; by sequence model)
- Escherichia coli O8 (strain IAI1): lpxH, UDP-2,3-diacylglucosamine hydrolase (B7M4M7; by sequence model)
- Escherichia coli O81 (strain ED1a): lpxH, UDP-2,3-diacylglucosamine hydrolase (B7MRI7; by sequence model)
- Escherichia coli O9:H4 (strain HS): lpxH, UDP-2,3-diacylglucosamine hydrolase (A7ZXH9; by sequence model)
- Escherichia fergusonii (strain ATCC 35469 / DSM 13698 / CCUG 18766 / IAM 14443 / JCM 21226 / LMG 7866 / NBRC 102419 / NCTC 12128 / CDC 0568-73): lpxH, UDP-2,3-diacylglucosamine hydrolase (B7LJI2; by sequence model)
- Haemophilus ducreyi (strain 35000HP / ATCC 700724): lpxH, UDP-2,3-diacylglucosamine hydrolase (Q7VKH0; by sequence model)
- Haemophilus influenzae (strain 86-028NP): lpxH, UDP-2,3-diacylglucosamine hydrolase (Q4QMG1; by sequence model)
- Haemophilus influenzae (strain PittEE): lpxH, UDP-2,3-diacylglucosamine hydrolase (A5UDZ1; by sequence model)
- Haemophilus influenzae (strain PittGG): lpxH, UDP-2,3-diacylglucosamine hydrolase (A5UHN7; by sequence model)
- Hahella chejuensis (strain KCTC 2396): lpxH, UDP-2,3-diacylglucosamine hydrolase (Q2SK43; by sequence model)
- Hamiltonella defensa subsp. Acyrthosiphon pisum (strain 5AT): lpxH, UDP-2,3-diacylglucosamine hydrolase (C4K6H0; by sequence model)
- Histophilus somni (strain 129Pt) (Haemophilus somnus): lpxH, UDP-2,3-diacylglucosamine hydrolase (Q0I254; by sequence model)
- Histophilus somni (strain 2336) (Haemophilus somnus): lpxH, UDP-2,3-diacylglucosamine hydrolase (B0UVZ2; by sequence model)
- Klebsiella pneumoniae subsp. pneumoniae (strain ATCC 700721 / MGH 78578): lpxH, UDP-2,3-diacylglucosamine hydrolase (A6T5R0; by sequence model)
- Klebsiella variicola (strain 342) (Klebsiella pneumoniae): lpxH, UDP-2,3-diacylglucosamine hydrolase (B5Y0K8; by sequence model)
- Laribacter hongkongensis (strain HLHK9): lpxH, UDP-2,3-diacylglucosamine hydrolase (C1D6W3; by sequence model)
- Mannheimia succiniciproducens (strain KCTC 0769BP / MBEL55E): lpxH, UDP-2,3-diacylglucosamine hydrolase (Q65V94; by sequence model)
- Marinobacter nauticus (strain ATCC 700491 / DSM 11845 / VT8) (Marinobacter aquaeolei): lpxH, UDP-2,3-diacylglucosamine hydrolase (A1U1R0; by sequence model)
- Neisseria gonorrhoeae (strain ATCC 700825 / FA 1090): lpxH, UDP-2,3-diacylglucosamine hydrolase (Q5F6U7; by sequence model)
- Neisseria meningitidis serogroup A / serotype 4A (strain DSM 15465 / Z2491): lpxH, UDP-2,3-diacylglucosamine hydrolase (Q9JVS0; by sequence model)
- Neisseria meningitidis serogroup B (strain ATCC BAA-335 / MC58): lpxH, UDP-2,3-diacylglucosamine hydrolase (Q9K0P2; by sequence model)
- Neisseria meningitidis serogroup C (strain 053442): lpxH, UDP-2,3-diacylglucosamine hydrolase (A9M211; by sequence model)
- Neisseria meningitidis serogroup C / serotype 2a (strain ATCC 700532 / DSM 15464 / FAM18): lpxH, UDP-2,3-diacylglucosamine hydrolase (A1KSF3; by sequence model)
- Nitrosococcus oceani (strain ATCC 19707 / BCRC 17464 / JCM 30415 / NCIMB 11848 / C-107): lpxH, UDP-2,3-diacylglucosamine hydrolase (Q3J8Y6; by sequence model)
- Pasteurella multocida (strain Pm70): lpxH, UDP-2,3-diacylglucosamine hydrolase (Q9CPE3; by sequence model)
- Pectobacterium atrosepticum (strain SCRI 1043 / ATCC BAA-672) (Erwinia carotovora subsp. atroseptica): lpxH, UDP-2,3-diacylglucosamine hydrolase (Q6D2E1; by sequence model)
- Pectobacterium carotovorum subsp. carotovorum (strain PC1): lpxH, UDP-2,3-diacylglucosamine hydrolase (C6DAX5; by sequence model)
- Photobacterium profundum (strain SS9): lpxH, UDP-2,3-diacylglucosamine hydrolase (Q6LT69; by sequence model)
- Photorhabdus laumondii subsp. laumondii (strain DSM 15139 / CIP 105565 / TT01) (Photorhabdus luminescens subsp. laumondii): lpxH, UDP-2,3-diacylglucosamine hydrolase (Q7N0S3; by sequence model)
- Porphyromonas gingivalis (strain ATCC BAA-308 / W83): PG_1778, UDP-2,3-diacylglucosamine hydrolase (Q7MTZ8; by similarity)
- Proteus mirabilis (strain HI4320): lpxH, UDP-2,3-diacylglucosamine hydrolase (B4F1M8; by sequence model)
- Pseudomonas aeruginosa (strain LESB58): lpxH, UDP-2,3-diacylglucosamine hydrolase (B7VB87; by sequence model)
- Pseudomonas aeruginosa (strain UCBPP-PA14): lpxH, UDP-2,3-diacylglucosamine hydrolase (Q02KT3; by sequence model)
- Pseudomonas entomophila (strain DSM 28517 / CCUG 61470 / CECT 7985 / L48): lpxH, UDP-2,3-diacylglucosamine hydrolase (Q1IBQ2; by sequence model)
- Pseudomonas fluorescens (strain ATCC BAA-477 / NRRL B-23932 / Pf-5): lpxH, UDP-2,3-diacylglucosamine hydrolase (Q4K9R8; by sequence model)
- Pseudomonas fluorescens (strain Pf0-1): lpxH, UDP-2,3-diacylglucosamine hydrolase (Q3KA25; by sequence model)
- Pseudomonas fluorescens (strain SBW25): lpxH, UDP-2,3-diacylglucosamine hydrolase (C3JYD6; by sequence model)
- Pseudomonas paraeruginosa (strain DSM 24068 / PA7) (Pseudomonas aeruginosa (strain PA7)): lpxH, UDP-2,3-diacylglucosamine hydrolase (A6V730; by sequence model)
- Pseudomonas putida (strain ATCC 47054 / DSM 6125 / CFBP 8728 / NCIMB 11950 / KT2440): lpxH, UDP-2,3-diacylglucosamine hydrolase (Q88IU7; by sequence model)
- Pseudomonas putida (strain ATCC 700007 / DSM 6899 / JCM 31910 / BCRC 17059 / LMG 24140 / F1): lpxH, UDP-2,3-diacylglucosamine hydrolase (A5W461; by sequence model)
- Pseudomonas putida (strain GB-1): lpxH, UDP-2,3-diacylglucosamine hydrolase (B0KUU3; by sequence model)
- Pseudomonas putida (strain W619): lpxH, UDP-2,3-diacylglucosamine hydrolase (B1J842; by sequence model)
- Pseudomonas savastanoi pv. phaseolicola (strain 1448A / Race 6) (Pseudomonas syringae pv. phaseolicola (strain 1448A / Race 6)): lpxH, UDP-2,3-diacylglucosamine hydrolase (Q48L09; by sequence model)
- Pseudomonas syringae pv. syringae (strain B728a): lpxH, UDP-2,3-diacylglucosamine hydrolase (Q4ZVP2; by sequence model)
- Pseudomonas syringae pv. tomato (strain ATCC BAA-871 / DC3000): lpxH, UDP-2,3-diacylglucosamine hydrolase (Q87YP9; by sequence model)
- Psychromonas ingrahamii (strain DSM 17664 / CCUG 51855 / 37): lpxH, UDP-2,3-diacylglucosamine hydrolase (A1SWR2; by sequence model)
- Ralstonia nicotianae (strain ATCC BAA-1114 / GMI1000) (Ralstonia solanacearum): lpxH, UDP-2,3-diacylglucosamine hydrolase (Q8Y081; by sequence model)
- Salmonella agona (strain SL483): lpxH, UDP-2,3-diacylglucosamine hydrolase (B5EYD5; by sequence model)
- Salmonella arizonae (strain ATCC BAA-731 / CDC346-86 / RSK2980): lpxH, UDP-2,3-diacylglucosamine hydrolase (A9MLB0; by sequence model)
- Salmonella choleraesuis (strain SC-B67): lpxH, UDP-2,3-diacylglucosamine hydrolase (Q57S31; by sequence model)
- Salmonella dublin (strain CT_02021853): lpxH, UDP-2,3-diacylglucosamine hydrolase (B5FLP5; by sequence model)
- Salmonella enteritidis PT4 (strain P125109): lpxH, UDP-2,3-diacylglucosamine hydrolase (B5QUU8; by sequence model)
- Salmonella gallinarum (strain 287/91 / NCTC 13346): lpxH, UDP-2,3-diacylglucosamine hydrolase (B5R6W8; by sequence model)
- Salmonella heidelberg (strain SL476): lpxH, UDP-2,3-diacylglucosamine hydrolase (B4T9M8; by sequence model)
- Salmonella newport (strain SL254): lpxH, UDP-2,3-diacylglucosamine hydrolase (B4SXP0; by sequence model)
- Salmonella paratyphi A (strain AKU_12601): lpxH, UDP-2,3-diacylglucosamine hydrolase (B5BD00; by sequence model)
- Salmonella paratyphi A (strain ATCC 9150 / SARB42): lpxH, UDP-2,3-diacylglucosamine hydrolase (Q5PCF3; by sequence model)
- Salmonella paratyphi B (strain ATCC BAA-1250 / SPB7): lpxH, UDP-2,3-diacylglucosamine hydrolase (A9MW33; by sequence model)
- Salmonella paratyphi C (strain RKS4594): lpxH, UDP-2,3-diacylglucosamine hydrolase (C0PVI6; by sequence model)
- Salmonella schwarzengrund (strain CVM19633): lpxH, UDP-2,3-diacylglucosamine hydrolase (B4TN57; by sequence model)
- Salmonella typhi: lpxH, UDP-2,3-diacylglucosamine hydrolase (Q8Z8P7; by sequence model)
- Salmonella typhimurium (strain LT2 / SGSC1412 / ATCC 700720): lpxH, UDP-2,3-diacylglucosamine hydrolase (Q8ZR69; by sequence model)
- Serratia proteamaculans (strain 568): lpxH, UDP-2,3-diacylglucosamine hydrolase (A8GAX8; by sequence model)
- Shewanella amazonensis (strain ATCC BAA-1098 / SB2B): lpxH, UDP-2,3-diacylglucosamine hydrolase (A1S4X0; by sequence model)
- Shewanella baltica (strain OS155 / ATCC BAA-1091): lpxH, UDP-2,3-diacylglucosamine hydrolase (A3D300; by sequence model)
- Shewanella baltica (strain OS185): lpxH, UDP-2,3-diacylglucosamine hydrolase (A6WLP6; by sequence model)
- Shewanella baltica (strain OS195): lpxH, UDP-2,3-diacylglucosamine hydrolase (A9KWH2; by sequence model)
- Shewanella baltica (strain OS223): lpxH, UDP-2,3-diacylglucosamine hydrolase (B8E5F4; by sequence model)
- Shewanella frigidimarina (strain NCIMB 400): lpxH, UDP-2,3-diacylglucosamine hydrolase (Q07ZX3; by sequence model)
- Shewanella halifaxensis (strain HAW-EB4): lpxH, UDP-2,3-diacylglucosamine hydrolase (B0TLV4; by sequence model)
- Shewanella loihica (strain ATCC BAA-1088 / PV-4): lpxH, UDP-2,3-diacylglucosamine hydrolase (A3QFY1; by sequence model)
- Shewanella oneidensis (strain ATCC 700550 / JCM 31522 / CIP 106686 / LMG 19005 / NCIMB 14063 / MR-1): lpxH, UDP-2,3-diacylglucosamine hydrolase (Q8EG24; by sequence model)
- Shewanella pealeana (strain ATCC 700345 / ANG-SQ1): lpxH, UDP-2,3-diacylglucosamine hydrolase (A8H619; by sequence model)
- Shewanella piezotolerans (strain WP3 / JCM 13877): lpxH, UDP-2,3-diacylglucosamine hydrolase (B8CRG2; by sequence model)
- Shewanella putrefaciens (strain CN-32 / ATCC BAA-453): lpxH, UDP-2,3-diacylglucosamine hydrolase (A4Y5H7; by sequence model)
- Shewanella sp. (strain ANA-3): lpxH, UDP-2,3-diacylglucosamine hydrolase (A0KYM4; by sequence model)
- Shewanella sp. (strain MR-4): lpxH, UDP-2,3-diacylglucosamine hydrolase (Q0HH96; by sequence model)
- Shewanella sp. (strain MR-7): lpxH, UDP-2,3-diacylglucosamine hydrolase (Q0HTK2; by sequence model)
- Shewanella sp. (strain W3-18-1): lpxH, UDP-2,3-diacylglucosamine hydrolase (A1RL94; by sequence model)
- Shigella boydii serotype 18 (strain CDC 3083-94 / BS512): lpxH, UDP-2,3-diacylglucosamine hydrolase (B2TTB5; by sequence model)
- Shigella boydii serotype 4 (strain Sb227): lpxH, UDP-2,3-diacylglucosamine hydrolase (Q324Y1; by sequence model)
- Shigella dysenteriae serotype 1 (strain Sd197): lpxH, UDP-2,3-diacylglucosamine hydrolase (Q32JL2; by sequence model)
- Shigella flexneri: lpxH, UDP-2,3-diacylglucosamine hydrolase (Q83M28; by sequence model)
- Shigella flexneri serotype 5b (strain 8401): lpxH, UDP-2,3-diacylglucosamine hydrolase (Q0T778; by sequence model)
- Shigella sonnei (strain Ss046): lpxH, UDP-2,3-diacylglucosamine hydrolase (Q3Z4P3; by sequence model)
- Sodalis glossinidius (strain morsitans): lpxH, UDP-2,3-diacylglucosamine hydrolase (Q2NV47; by sequence model)
- Stenotrophomonas maltophilia (strain K279a): lpxH, UDP-2,3-diacylglucosamine hydrolase (B2FQP4; by sequence model)
- Stenotrophomonas maltophilia (strain R551-3): lpxH, UDP-2,3-diacylglucosamine hydrolase (B4SLL1; by sequence model)
- Stutzerimonas stutzeri (strain A1501) (Pseudomonas stutzeri): lpxH, UDP-2,3-diacylglucosamine hydrolase (A4VL70; by sequence model)
- Tolumonas auensis (strain DSM 9187 / NBRC 110442 / TA 4): lpxH, UDP-2,3-diacylglucosamine hydrolase (C4LG06; by sequence model)
- Vibrio atlanticus (strain LGP32) (Vibrio splendidus (strain Mel32)): lpxH, UDP-2,3-diacylglucosamine hydrolase (B7VGZ3; by sequence model)
- Vibrio cholerae serotype O1 (strain ATCC 39315 / El Tor Inaba N16961): lpxH, UDP-2,3-diacylglucosamine hydrolase (Q9KQZ7; by sequence model)
- Vibrio cholerae serotype O1 (strain ATCC 39541 / Classical Ogawa 395 / O395): lpxH, UDP-2,3-diacylglucosamine hydrolase (A5F743; by sequence model)
- Vibrio cholerae serotype O1 (strain M66-2): lpxH, UDP-2,3-diacylglucosamine hydrolase (C3LNF3; by sequence model)
- Vibrio parahaemolyticus serotype O3:K6 (strain RIMD 2210633): lpxH, UDP-2,3-diacylglucosamine hydrolase (Q87QK1; by sequence model)
- Vibrio vulnificus (strain CMCP6): lpxH, UDP-2,3-diacylglucosamine hydrolase (Q8D8Q9; by sequence model)
- Vibrio vulnificus (strain YJ016): lpxH, UDP-2,3-diacylglucosamine hydrolase (Q7MLR7; by sequence model)
- Wigglesworthia glossinidia brevipalpis: lpxH, UDP-2,3-diacylglucosamine hydrolase (Q8D2V8; by sequence model)
- Xanthomonas campestris pv. campestris (strain 8004): lpxH, UDP-2,3-diacylglucosamine hydrolase (Q4URK1; by sequence model)
- Xanthomonas campestris pv. campestris (strain ATCC 33913 / DSM 3586 / NCPPB 528 / LMG 568 / P 25): lpxH, UDP-2,3-diacylglucosamine hydrolase (P58976; by sequence model)
- Xanthomonas campestris pv. campestris (strain B100): lpxH, UDP-2,3-diacylglucosamine hydrolase (B0RU17; by sequence model)
- Xanthomonas citri pv. citri (strain 306): lpxH, UDP-2,3-diacylglucosamine hydrolase (P58975; by sequence model)
- Xanthomonas oryzae pv. oryzae (strain KACC10331 / KXO85): lpxH, UDP-2,3-diacylglucosamine hydrolase (Q5GWJ5; by sequence model)
- Xanthomonas oryzae pv. oryzae (strain MAFF 311018): lpxH, UDP-2,3-diacylglucosamine hydrolase (Q2NZQ3; by sequence model)
- Xanthomonas oryzae pv. oryzae (strain PXO99A): lpxH, UDP-2,3-diacylglucosamine hydrolase (B2SMK4; by sequence model)
- Xylella fastidiosa (strain 9a5c): lpxH, UDP-2,3-diacylglucosamine hydrolase (Q9PAD0; by sequence model)
- Xylella fastidiosa (strain M12): lpxH, UDP-2,3-diacylglucosamine hydrolase (B0U5J4; by sequence model)
- Xylella fastidiosa (strain M23): lpxH, UDP-2,3-diacylglucosamine hydrolase (B2I9U7; by sequence model)
- Xylella fastidiosa (strain Temecula1 / ATCC 700964): lpxH, UDP-2,3-diacylglucosamine hydrolase (Q87A66; by sequence model)
- Yersinia enterocolitica serotype O:8 / biotype 1B (strain NCTC 13174 / 8081): lpxH, UDP-2,3-diacylglucosamine hydrolase (A1JNQ2; by sequence model)
- Yersinia pestis: lpxH, UDP-2,3-diacylglucosamine hydrolase (Q8ZCB8; by sequence model)
- Yersinia pestis (strain Pestoides F): lpxH, UDP-2,3-diacylglucosamine hydrolase (A4TP65; by sequence model)
- Yersinia pestis bv. Antiqua (strain Angola): lpxH, UDP-2,3-diacylglucosamine hydrolase (A9R251; by sequence model)
- Yersinia pestis bv. Antiqua (strain Antiqua): lpxH, UDP-2,3-diacylglucosamine hydrolase (Q1C4T9; by sequence model)
- Yersinia pestis bv. Antiqua (strain Nepal516): lpxH, UDP-2,3-diacylglucosamine hydrolase (Q1CKY3; by sequence model)
- Yersinia pseudotuberculosis serotype I (strain IP32953): lpxH, UDP-2,3-diacylglucosamine hydrolase (Q66DL1; by sequence model)
- Yersinia pseudotuberculosis serotype IB (strain PB1/+): lpxH, UDP-2,3-diacylglucosamine hydrolase (B2K7N0; by sequence model)
- Yersinia pseudotuberculosis serotype O:1b (strain IP 31758): lpxH, UDP-2,3-diacylglucosamine hydrolase (A7FL48; by sequence model)
- Yersinia pseudotuberculosis serotype O:3 (strain YPIII): lpxH, UDP-2,3-diacylglucosamine hydrolase (B1JHJ3; by sequence model)

Literature: PMID:12000770, PMID:12000771
